Ortholog: TonB-dependent starch-binding outer membrane protein SusC
KEGG ortholog K21573
Symbol: susC

[Functional classification]
  KEGG Orthology (KO) > Brite Hierarchies > Protein families: signaling and cellular processes > Transporters
  Transporters > Other transporters > Pores ion channels

[Cross-references]
  COG: COG1629
  TC: 1.B.14.6.1

[References]
  Shipman JA et al. Characterization of four outer membrane proteins involved in binding starch to the cell surface of Bacteroides thetaiotaomicron. J Bacteriol 182:5365-72 (2000) PMID:10986238
  Reeves AR et al. A Bacteroides thetaiotaomicron outer membrane protein that is essential for utilization of maltooligosaccharides and starch. J Bacteriol 178:823-30 (1996) PMID:8550519
